Organisms with evidence: Sporobolus alterniflorus
Source: PlantCyc 17.0

Steps:
1. S-adenosyl-L-methionine + L-methionine => S-adenosyl-L-homocysteine + S-methyl-L-methionine (EC 2.1.1.12)
   enzyme: methionine S-methyltransferase [Arabidopsis thaliana], encoded by AT5G49810; evidence: PMID 12692340. Note: The enzyme is unique to plants.
   enzyme: methionine S-methyltransferase [Wollastonia biflora], encoded by G-10870; located in cytosol; evidence: PMID 7673218. Note: methionine S-methyltransferase was purified 620-fold to apparent homogeneity from leaves of Wedelia biflora. The enzyme is a tetramer of 115-kDa subunits. Kinetic analysis of substrate interaction and product inhibition patterns indicated an Ordered Bi Bi mechanism, with S-adenosylmethionine the first reactant to bind and S-adenosylhomocysteine the last product to be released. Tests with different substrates indicated that a free carboxyl group was required for enzyme activity, and that a free amino group was not.
2. H+ + S-methyl-L-methionine => (3-aminopropyl)dimethylsulfanium + CO2 (EC 4.1.1)
   enzyme: S-methyl-L-methionine decarboxylase [Sporobolus alterniflorus], gene not recorded; inhibited by L-glutamate, L-methionine, L-arginine, S-adenosyl-L-methionine, L-ornithine; evidence: PMID 10889264. Note: S-methyl-L-methionine decarboxylase has not been purified, but enzyme activity was assayed in plant extracts. The enzyme showed a broad pH optimum around 7, its activity was one-half-maximal at about 18 mm S-methyl-L-methionine, and its Vmax was estimated as 0.28 nmol/mi/mg protein (in the crude extract). Activity was greatly enhanced upon addition of pyridoxal 5'-phosphate. L-methionine, S-adenosyl-L-methionine, L-arginine, and L-glutamate inhibited the reaction about 18%, while L-ornithine inhibited activity by 60%.
3. (3-aminopropyl)dimethylsulfanium + dioxygen + H2O => dimethyl(3-oxopropyl)sulfanium + ammonium + hydrogen peroxide (EC 1.4.3)
   enzyme: DMSP-amine oxidase [Sporobolus alterniflorus], gene not recorded; inhibited by putrescine (competitive), propane-1,3-diamine (competitive), cadaverine (competitive); evidence: PMID 10889264. Note: DMSP-amine oxidase has not been purified, but enzyme activity was assayed in plant extracts. Removing oxygen from the assay using reduced activity by 96% to 99%.. Enzyme activity was maximal at pH 7.5 to 8, and showed a Vmax of 0.37 nmol min/mg/protein in crude extracts. Addition of the diamines 1,3-diaminopropane, putrescine, and cadaverine reduced activity by 90% to 98% when present in 20-fold excess, suggesting that the enzyme is not highly selective for DMSPamine and may be related to diamine oxidases.
4. dimethyl(3-oxopropyl)sulfanium + H2O + NAD+ => dimethylsulfoniopropanoate + NADH + 2 H+ (EC 1.2.1.8)
   enzyme: dimethylsulfoniopropionate dehydrogenase [Wollastonia biflora], gene not recorded; inhibited by 1-propanal (competitive), 4-aminobutanal (competitive), dimethyl(3-oxopropyl)sulfanium (competitive); located in chloroplast stroma; evidence: PMID 12226341, 8990271. Note: dimethylsulfoniopropionate dehydrogenase activity was demonstrated in cell extracts of Wedelia biflora, and was located in the chloroplast stroma. The enzyme could use either NAD+ or NADP+, but had a strong preference for the former. The enzyme was characterized from dialyzed stromal extracts, and its activity increasedg with pH up to 8.5. Higher pH values were not tested because of the instability of 3-dimethylsulfoniopropionaldehyde. The enzyme was subject to substrate inhibition by 3-dimethylsulfoniopropionaldehyde and related aldehydes. Antibodies raised against the enzyme cross-reacted with plant betaine aldehyde dehydrogenase enzymes. A different study demonstrated that betaine aldehyde dehdrogenase from Amaranthus caudatus leaves was able to catalyze the conversion of 3-dimethylsulfoniopropionaldehyde to DMSP. As a matter of fact, 3-dimethylsulfoniopropionaldehyde was a better substrate for that enzyme than betaine aldehyde. Until the enzyme is purified, it can not be excluded that the two enzymes are one.

Genes (2): AT5G49810, G-10870

The pathway described above is: dimethylsulfoniopropanoate biosynthesis II (Spartina)

Identifier: PWY-6055
Pathway class: Dimethylsulfoniopropanoate Biosynthesis
Expected taxonomic range: Viridiplantae
References: PMID 9576797, 10889264, 15181109, 17068264, 12450799, 12223879

Summary:
General Background Dimethylsulfoniopropionate (DMSP) is an osmolyte of many marine algae and certain plants [PMID 15181109]. In marine phytoplankton DMSP is also used as a predator deterrent and an antioxidant [PMID 17068264]. Biological degradation of DMSP is the main source for dimethyl sulfide (DMS) in the marine environment [PMID 12450799] (see dimethylsulfoniopropanoate degradation I (cleavage)). The degradation of DMSP to DMS and subsequent exchange of DMS across the ocean-atmosphere boundary is the main natural source of sulfur to the atmosphere. The flux of DMS from the ocean to the atmosphere is estimated at about 1.5 x 10(13) g of sulfur annually. Once in the atmosphere, DMS plays a major part in cloud formation and potentially in climate regulation. About This Pathway The biosynthetic pathway for DMSP was first studied in the green plant Wedelia biflora, and found to start with L-methionine and include the intermediates S-methyl-L-methionine and 3-dimethylsulfoniopropionaldehyde. S-methyl-L-methionine is converted directly to 3-dimethylsulfoniopropionaldehyde in a single reaction catalyzed by an as yet uncharacterized enzyme complex [PMID 12223879]. The pathway in the Gramineae Sporobolus alterniflorus was shown to contain one additional intermediate - dimethylsulfoniopropanoate-amine [PMID 9576797]. The presence of this intermediate necessitates the presence of two new enzymes, and the corresponding activities were indeed identified in Sporobolus alterniflorus leaf extracts using specific radioassays [PMID 10889264]. The first, S-methyl-L-methionine decarboxylase (SDC), strongly prefers the L-enantiomer of S-methyl-Met, is pyridoxal 5'-phosphate-dependent, generates equimolar amounts of CO(2) and DMSP-amine, and has a high apparent Km (approximately 18 mM) for its substrate. The second enzyme, DMSP-amine oxidase (DOX), requires molecular oxygen for activity, and shows a lower apparent Km for its substrate (1.8 mM). Enzyme assays conducted with grasses that lack DMSP biosynthesis capabilities showed none or very little SDC or DOX activity, supporting a role for these enzymes in DMSP biosynthesis [PMID 10889264].
